MNXR181816: aldehyde dehydrogenase [NAD(P)+]

Reaction: NADH (MNXM10) + (S)-lactate (MNXM1371363) + 2 H(+) (MNXM1) = NAD(+) (MNXM8) + (R)-lactaldehyde (MNXM909) + H2O (WATER)
Mass and charge balanced.
EC numbers: 1.2.1.5 (aldehyde dehydrogenase [NAD(P)(+)])

The same reaction in each source database:
- ModelSEED rxn36500 (aldehyde dehydrogenase [NAD(P)+]; ALDEHYDE-DEHYDROGENASE-NADORNOP+-RXN.c.metaexp.CPD-358_L-LACTATE_NAD_NADH; ALDH; aldehyde:NAD(P)+ oxidoreductase): H2O + NAD + D-Lactaldehyde = NADH + 2 H+ + L-Lactate
